Organism: Nocardioides sp. (strain ATCC BAA-499 / JS614)

Sub-pathway: 1-deoxy-D-xylulose 5-phosphate from D-glyceraldehyde 3-phosphate and pyruvate
Step 1 of 1: 1-deoxy-D-xylulose-5-phosphate synthase, gene dxs (Noca_2859), UniProt A1SKM6, EC 2.2.1.7
  D-glyceraldehyde 3-phosphate + pyruvate + H(+) = 1-deoxy-D-xylulose 5-phosphate + CO2 [RHEA:12605]
  Cofactors: Mg(2+), thiamine diphosphate
  Function: Catalyzes the acyloin condensation reaction between C atoms 2 and 3 of pyruvate and glyceraldehyde 3-phosphate to yield 1-deoxy-D-xylulose-5-phosphate (DXP).
  Evidence for the pathway: by sequence model

Pathway: 1-deoxy-D-xylulose 5-phosphate biosynthesis (metabolic intermediate biosynthesis) in Nocardioides sp. (strain ATCC BAA-499 / JS614).
